MNXR167359: reaction in the MetaNetX namespace

Reaction: octadecanoyl-CoA + 1',3'-bis-[1-acyl-sn-glycero-3-phospho]-glycerol = 1'-[1-acyl-2-octadecanoyl-sn-glycero-3-phospho],3'-[1-acyl,2-hydroxy-sn-glycero-3-phospho]-glycerol + CoA
Mass and charge balanced.
Compounds:
- octadecanoyl-CoA (MNXM1104352; chebi:57394), C39H66N7O17P3S, charge -4, SMILES CCCCCCCCCCCCCCCCCC(=O)SCCNC(=O)CCNC(=O)[C@H](O)C(C)(C)COP(=O)([O-])OP(=O)([O-])OC[C@H]1O[C@@H](N2C=NC3=C2N=CN=C3N)[C@H](O)[C@@H]1OP(=O)([O-])[O-]
- 1',3'-bis-[1-acyl-sn-glycero-3-phospho]-glycerol (MNXM1621; chebi:75137), C11H18O15P2*2, charge -2, SMILES [*]C(=O)OC[C@@H](O)COP(=O)([O-])OCC(O)COP(=O)([O-])OC[C@H](O)COC([*])=O
- 1'-[1-acyl-2-octadecanoyl-sn-glycero-3-phospho],3'-[1-acyl,2-hydroxy-sn-glycero-3-phospho]-glycerol (MNXM146736; chebi:75208), C29H52O16P2*2, charge -2, SMILES [*]C(=O)OC[C@@H](O)COP(=O)([O-])OCC(O)COP(=O)([O-])OC[C@@H](COC([*])=O)OC(=O)CCCCCCCCCCCCCCCCC
- CoA (MNXM727276; chebi:57287), C21H32N7O16P3S, charge -4, SMILES CC(C)(COP(=O)([O-])OP(=O)([O-])OC[C@H]1O[C@@H](N2C=NC3=C2N=CN=C3N)[C@H](O)[C@@H]1OP(=O)([O-])[O-])[C@@H](O)C(=O)NCCC(=O)NCCS

The same reaction in each source database:
- Rhea 37695: 1',3'-bis-[1-acyl-sn-glycero-3-phospho]-glycerol + octadecanoyl-CoA = 1'-[1-acyl-2-octadecanoyl-sn-glycero-3-phospho],3'-[1-acyl,2-hydroxy-sn-glycero-3-phospho]-glycerol + CoA
